Diabetes Mellitus and Blood-Brain Barrier Dysfunction: An Overview
Diabetes Mellitus and Blood-Brain Barrier Dysfunction: An Overview. Shikha Prasad, et al. J Pharmacovigil. 2014 Jun;2(2):125. PMC4306190, Figure 4

Note that the engagement of RAGE stimulates the activation of a diverse array of signaling cascades. These include mitogen activated protein kinases (MAPK), such as extracellular regulated (ERK)-1/2, p38 and c-Jun N-terminal kinase (JNK), Jak/STAT, phosphoinositol 3-kinase (PI3K), and members of the Rho GTPase signaling pathway (Cdc42 and Rac-1). Moreover, RAGE activation enhances the generation of reactive oxygen species (ROS) by activating NAD(P)H oxidase. Conversely, AGE may decrease NO availability by the decreased activity of NOS and by quenching NO. RAGE-dependent responses eventually converge to the activation of nuclear transcription factors (such as nuclear factor (NF-κB) and consequent target gene transcription (including endothelin-1, ICAM-1, E-selectin, and tissue factor) and ultimately triggering inflammatory pathways.

Candidate Homo sapiens genes, from OCR of the figure and alias matching: HMGB1, S100B, VCAM1
